1,2-Dimethylhydrazine (part 16 of 21)
Mus musculus, Comparative Toxicogenomics Database, MeSH D019813

- [1,2-Dimethylhydrazine co-treated with Folic Acid] results in decreased expression of RNF215 mRNA (PMID 22206623)
- Folic Acid inhibits the reaction [1,2-Dimethylhydrazine results in increased expression of RNF220 mRNA] (PMID 22206623)
- [1,2-Dimethylhydrazine co-treated with Folic Acid] results in decreased expression of RNF31 mRNA (PMID 22206623)
- [1,2-Dimethylhydrazine co-treated with Folic Acid] results in decreased expression of RNF34 mRNA (PMID 22206623)
- Folic Acid inhibits the reaction [1,2-Dimethylhydrazine results in increased expression of RNF40 mRNA] (PMID 22206623)
- Folic Acid inhibits the reaction [1,2-Dimethylhydrazine results in increased expression of RNF41 mRNA] (PMID 22206623)
- [1,2-Dimethylhydrazine co-treated with Folic Acid] results in decreased expression of RNF44 mRNA (PMID 22206623)
- Folic Acid inhibits the reaction [1,2-Dimethylhydrazine results in increased expression of RNF5 mRNA] (PMID 22206623)
- [1,2-Dimethylhydrazine co-treated with Folic Acid] results in increased expression of RNF8 mRNA (PMID 22206623)
- [1,2-Dimethylhydrazine co-treated with Folic Acid] results in decreased expression of RNGTT mRNA (PMID 22206623)
- Folic Acid inhibits the reaction [1,2-Dimethylhydrazine results in increased expression of RNH1 mRNA] (PMID 22206623)
- [1,2-Dimethylhydrazine co-treated with Folic Acid] results in decreased expression of RNPEP mRNA (PMID 22206623)
- [1,2-Dimethylhydrazine co-treated with Folic Acid] results in decreased expression of RNPEPL1 mRNA (PMID 22206623)
- [1,2-Dimethylhydrazine co-treated with Folic Acid] results in decreased expression of RNPS1 mRNA (PMID 22206623)
- [1,2-Dimethylhydrazine co-treated with Folic Acid] results in decreased expression of ROCK2 mRNA (PMID 22206623)
- [1,2-Dimethylhydrazine co-treated with Folic Acid] results in decreased expression of RP9 mRNA (PMID 22206623)
- [1,2-Dimethylhydrazine co-treated with Folic Acid] results in decreased expression of RPA1 mRNA (PMID 22206623)
- [1,2-Dimethylhydrazine co-treated with Folic Acid] results in decreased expression of RPA3 mRNA (PMID 22206623)
- [1,2-Dimethylhydrazine co-treated with Folic Acid] results in increased expression of RPAP1 mRNA (PMID 22206623)
- [1,2-Dimethylhydrazine co-treated with Folic Acid] results in increased expression of RPAP3 mRNA (PMID 22206623)
- [1,2-Dimethylhydrazine co-treated with Folic Acid] results in decreased expression of RPF1 mRNA (PMID 22206623)
- [1,2-Dimethylhydrazine co-treated with Folic Acid] results in decreased expression of RPF2 mRNA (PMID 22206623)
- [1,2-Dimethylhydrazine co-treated with Folic Acid] results in increased expression of RPL10A mRNA (PMID 22206623)
- Folic Acid inhibits the reaction [1,2-Dimethylhydrazine results in increased expression of RPL11 mRNA] (PMID 22206623)
- [1,2-Dimethylhydrazine co-treated with Folic Acid] results in decreased expression of RPL12 mRNA (PMID 22206623)
- [1,2-Dimethylhydrazine co-treated with Folic Acid] results in decreased expression of RPL13 mRNA (PMID 22206623)
- Folic Acid inhibits the reaction [1,2-Dimethylhydrazine results in increased expression of RPL13A mRNA] (PMID 22206623)
- [1,2-Dimethylhydrazine co-treated with Folic Acid] results in increased expression of RPL14 mRNA (PMID 22206623)
- [1,2-Dimethylhydrazine co-treated with Folic Acid] results in decreased expression of RPL15 mRNA (PMID 22206623)
- [1,2-Dimethylhydrazine co-treated with Folic Acid] results in decreased expression of RPL17 mRNA (PMID 22206623)
- [1,2-Dimethylhydrazine co-treated with Folic Acid] results in decreased expression of RPL18 mRNA (PMID 22206623)
- [1,2-Dimethylhydrazine co-treated with Folic Acid] results in decreased expression of RPL18A mRNA (PMID 22206623)
- Folic Acid inhibits the reaction [1,2-Dimethylhydrazine results in increased expression of RPL19 mRNA] (PMID 22206623)
- [1,2-Dimethylhydrazine co-treated with Folic Acid] results in decreased expression of RPL22 mRNA (PMID 22206623)
- [1,2-Dimethylhydrazine co-treated with Folic Acid] results in decreased expression of RPL22L1 mRNA (PMID 22206623)
- [1,2-Dimethylhydrazine co-treated with Folic Acid] results in decreased expression of RPL23 mRNA (PMID 22206623)
- [1,2-Dimethylhydrazine co-treated with Folic Acid] results in decreased expression of RPL23A mRNA (PMID 22206623)
- [1,2-Dimethylhydrazine co-treated with Folic Acid] results in decreased expression of RPL26 mRNA (PMID 22206623)
- [1,2-Dimethylhydrazine co-treated with Folic Acid] results in decreased expression of RPL27 mRNA (PMID 22206623)
- [1,2-Dimethylhydrazine co-treated with Folic Acid] results in increased expression of RPL27A mRNA (PMID 22206623)
- [1,2-Dimethylhydrazine co-treated with Folic Acid] results in decreased expression of RPL28 mRNA (PMID 22206623)
- [1,2-Dimethylhydrazine co-treated with Folic Acid] results in increased expression of RPL29 mRNA (PMID 22206623)
- [1,2-Dimethylhydrazine co-treated with Folic Acid] results in decreased expression of RPL30 mRNA (PMID 22206623)
- [1,2-Dimethylhydrazine co-treated with Folic Acid] results in increased expression of RPL31 mRNA (PMID 22206623)
- [1,2-Dimethylhydrazine co-treated with Folic Acid] results in decreased expression of RPL32 mRNA (PMID 22206623)
- [1,2-Dimethylhydrazine co-treated with Folic Acid] results in decreased expression of RPL35A mRNA (PMID 22206623)
- [1,2-Dimethylhydrazine co-treated with Folic Acid] results in decreased expression of RPL36A mRNA (PMID 22206623)
- [1,2-Dimethylhydrazine co-treated with Folic Acid] results in decreased expression of RPL36AL mRNA (PMID 22206623)
- [1,2-Dimethylhydrazine co-treated with Folic Acid] results in increased expression of RPL37 mRNA (PMID 22206623)
- [1,2-Dimethylhydrazine co-treated with Folic Acid] results in decreased expression of RPL39 mRNA (PMID 22206623)
- Folic Acid inhibits the reaction [1,2-Dimethylhydrazine results in increased expression of RPL4 mRNA] (PMID 22206623)
- [1,2-Dimethylhydrazine co-treated with Folic Acid] results in decreased expression of RPL5 mRNA (PMID 22206623)
- [1,2-Dimethylhydrazine co-treated with Folic Acid] results in decreased expression of RPL7 mRNA (PMID 22206623)
- [1,2-Dimethylhydrazine co-treated with Folic Acid] results in decreased expression of RPL7A mRNA (PMID 22206623)
- [1,2-Dimethylhydrazine co-treated with Folic Acid] results in decreased expression of RPL8 mRNA (PMID 22206623)
- Folic Acid inhibits the reaction [1,2-Dimethylhydrazine results in increased expression of RPL9 mRNA] (PMID 22206623)
- [1,2-Dimethylhydrazine co-treated with Folic Acid] results in decreased expression of RPLP0 mRNA (PMID 22206623)
- [1,2-Dimethylhydrazine co-treated with Folic Acid] results in decreased expression of RPLP1 mRNA (PMID 22206623)
- [1,2-Dimethylhydrazine co-treated with Folic Acid] results in decreased expression of RPN2 mRNA (PMID 22206623)
- [1,2-Dimethylhydrazine co-treated with Folic Acid] results in decreased expression of RPP21 mRNA (PMID 22206623)
- [1,2-Dimethylhydrazine co-treated with Folic Acid] results in decreased expression of RPP38 mRNA (PMID 22206623)
- [1,2-Dimethylhydrazine co-treated with Folic Acid] results in increased expression of RPRD1A mRNA (PMID 22206623)
- [1,2-Dimethylhydrazine co-treated with Folic Acid] results in increased expression of RPS10 mRNA (PMID 22206623)
- Folic Acid inhibits the reaction [1,2-Dimethylhydrazine results in increased expression of RPS12 mRNA] (PMID 22206623)
- [1,2-Dimethylhydrazine co-treated with Folic Acid] results in decreased expression of RPS13 mRNA (PMID 22206623)
- [1,2-Dimethylhydrazine co-treated with Folic Acid] results in increased expression of RPS14 mRNA (PMID 22206623)
- [1,2-Dimethylhydrazine co-treated with Folic Acid] results in decreased expression of RPS15 mRNA (PMID 22206623)
- [1,2-Dimethylhydrazine co-treated with Folic Acid] results in increased expression of RPS15A mRNA (PMID 22206623)
- [1,2-Dimethylhydrazine co-treated with Folic Acid] results in decreased expression of RPS16 mRNA (PMID 22206623)
- [1,2-Dimethylhydrazine co-treated with Folic Acid] results in decreased expression of RPS17 mRNA (PMID 22206623)
- [1,2-Dimethylhydrazine co-treated with Folic Acid] results in decreased expression of RPS18 mRNA (PMID 22206623)
- Folic Acid inhibits the reaction [1,2-Dimethylhydrazine results in increased expression of RPS19BP1 mRNA] (PMID 22206623)
- Folic Acid inhibits the reaction [1,2-Dimethylhydrazine results in increased expression of RPS2 mRNA] (PMID 22206623)
- [1,2-Dimethylhydrazine co-treated with Folic Acid] results in decreased expression of RPS24 mRNA (PMID 22206623)
- [1,2-Dimethylhydrazine co-treated with Folic Acid] results in decreased expression of RPS25 mRNA (PMID 22206623)
- [1,2-Dimethylhydrazine co-treated with Folic Acid] results in decreased expression of RPS26 mRNA (PMID 22206623)
- [1,2-Dimethylhydrazine co-treated with Folic Acid] results in decreased expression of RPS27 mRNA (PMID 22206623)
- Folic Acid inhibits the reaction [1,2-Dimethylhydrazine results in increased expression of RPS27A mRNA] (PMID 22206623)
- [1,2-Dimethylhydrazine co-treated with Folic Acid] results in decreased expression of RPS27L mRNA (PMID 22206623)
- [1,2-Dimethylhydrazine co-treated with Folic Acid] results in decreased expression of RPS28 mRNA (PMID 22206623)
- [1,2-Dimethylhydrazine co-treated with Folic Acid] results in decreased expression of RPS29 mRNA (PMID 22206623)
- Folic Acid inhibits the reaction [1,2-Dimethylhydrazine results in increased expression of RPS3 mRNA] (PMID 22206623)
- [1,2-Dimethylhydrazine co-treated with Folic Acid] results in decreased expression of RPS3A1 mRNA (PMID 22206623)
- [1,2-Dimethylhydrazine co-treated with Folic Acid] results in decreased expression of RPS4X mRNA (PMID 22206623)
- [1,2-Dimethylhydrazine co-treated with Folic Acid] results in increased expression of RPS5 mRNA (PMID 22206623)
- [1,2-Dimethylhydrazine co-treated with Folic Acid] results in decreased expression of RPS6 mRNA (PMID 22206623)
- [1,2-Dimethylhydrazine co-treated with Folic Acid] results in increased expression of RPS6KA1 mRNA (PMID 22206623)
- [1,2-Dimethylhydrazine co-treated with Folic Acid] results in decreased expression of RPS6KA3 mRNA (PMID 22206623)
- [1,2-Dimethylhydrazine co-treated with Folic Acid] results in decreased expression of RPS6KA4 mRNA (PMID 22206623)
- [1,2-Dimethylhydrazine co-treated with Folic Acid] results in decreased expression of RPS6KC1 mRNA (PMID 22206623)
- [1,2-Dimethylhydrazine co-treated with Folic Acid] results in decreased expression of RPS7 mRNA (PMID 22206623)
- [1,2-Dimethylhydrazine co-treated with Folic Acid] results in increased expression of RPSA mRNA (PMID 22206623)
- [1,2-Dimethylhydrazine co-treated with Folic Acid] results in increased expression of RPUSD3 mRNA (PMID 22206623)
- [1,2-Dimethylhydrazine co-treated with Folic Acid] results in decreased expression of RRAGA mRNA (PMID 22206623)
- [1,2-Dimethylhydrazine co-treated with Folic Acid] results in decreased expression of RRAGC mRNA (PMID 22206623)
- [1,2-Dimethylhydrazine co-treated with Folic Acid] results in decreased expression of RRAS2 mRNA (PMID 22206623)
- [1,2-Dimethylhydrazine co-treated with Folic Acid] results in decreased expression of RRM1 mRNA (PMID 22206623)
- [1,2-Dimethylhydrazine co-treated with Folic Acid] results in decreased expression of RRN3 mRNA (PMID 22206623)
- [1,2-Dimethylhydrazine co-treated with Folic Acid] results in decreased expression of RRP15 mRNA (PMID 22206623)
- [1,2-Dimethylhydrazine co-treated with Folic Acid] results in decreased expression of RRP36 mRNA (PMID 22206623)
- Folic Acid inhibits the reaction [1,2-Dimethylhydrazine results in increased expression of RRP9 mRNA] (PMID 22206623)
- [1,2-Dimethylhydrazine co-treated with Folic Acid] results in decreased expression of RRS1 mRNA (PMID 22206623)
- [1,2-Dimethylhydrazine co-treated with Folic Acid] results in increased expression of RSL1D1 mRNA (PMID 22206623)
- [1,2-Dimethylhydrazine co-treated with Folic Acid] results in decreased expression of RSL24D1 mRNA (PMID 22206623)
- [1,2-Dimethylhydrazine co-treated with Folic Acid] results in decreased expression of RSRC2 mRNA (PMID 22206623)
- [1,2-Dimethylhydrazine co-treated with Folic Acid] results in decreased expression of RSRP1 mRNA (PMID 22206623)
- [1,2-Dimethylhydrazine co-treated with Folic Acid] results in decreased expression of RTCB mRNA (PMID 22206623)
- [1,2-Dimethylhydrazine co-treated with Folic Acid] results in decreased expression of RTF2 mRNA (PMID 22206623)
- Folic Acid inhibits the reaction [1,2-Dimethylhydrazine results in increased expression of RTKN mRNA] (PMID 22206623)
- [1,2-Dimethylhydrazine co-treated with Folic Acid] results in increased expression of RTN1 mRNA (PMID 22206623)
- Folic Acid inhibits the reaction [1,2-Dimethylhydrazine results in increased expression of RTN4 mRNA] (PMID 22206623)
- [1,2-Dimethylhydrazine co-treated with Folic Acid] results in decreased expression of RTP4 mRNA (PMID 22206623)
- [1,2-Dimethylhydrazine co-treated with Folic Acid] results in decreased expression of RTRAF mRNA (PMID 22206623)
- Folic Acid inhibits the reaction [1,2-Dimethylhydrazine results in decreased expression of RUFY1 mRNA] (PMID 22206623)
- Folic Acid inhibits the reaction [1,2-Dimethylhydrazine results in increased expression of RUNDC1 mRNA] (PMID 22206623)
- Folic Acid inhibits the reaction [1,2-Dimethylhydrazine results in decreased expression of RUNDC3A mRNA] (PMID 22206623)
- [1,2-Dimethylhydrazine co-treated with Folic Acid] results in decreased expression of RUNDC3B mRNA (PMID 22206623)
- Folic Acid inhibits the reaction [1,2-Dimethylhydrazine results in decreased expression of RUNX1T1 mRNA] (PMID 22206623)
- [1,2-Dimethylhydrazine co-treated with Folic Acid] results in increased expression of RUSC1 mRNA (PMID 22206623)
- [1,2-Dimethylhydrazine co-treated with Folic Acid] results in decreased expression of RUSF1 mRNA (PMID 22206623)
- [1,2-Dimethylhydrazine co-treated with Folic Acid] results in decreased expression of RWDD2B mRNA (PMID 22206623)
- [1,2-Dimethylhydrazine co-treated with Folic Acid] results in decreased expression of RXRA mRNA (PMID 22206623)
- [1,2-Dimethylhydrazine co-treated with Folic Acid] results in increased expression of RXRB mRNA (PMID 22206623)
- [1,2-Dimethylhydrazine co-treated with Folic Acid] results in increased expression of RYBP mRNA (PMID 22206623)
- Folic Acid inhibits the reaction [1,2-Dimethylhydrazine results in increased expression of RYK mRNA] (PMID 22206623)
- [1,2-Dimethylhydrazine co-treated with Folic Acid] results in decreased expression of S100A1 mRNA (PMID 22206623)
- [1,2-Dimethylhydrazine co-treated with Folic Acid] results in decreased expression of S100A10 mRNA (PMID 22206623)
- Folic Acid inhibits the reaction [1,2-Dimethylhydrazine results in increased expression of S100A11 mRNA] (PMID 22206623)
- Folic Acid inhibits the reaction [1,2-Dimethylhydrazine results in increased expression of S100A14 mRNA] (PMID 22206623)
- Folic Acid inhibits the reaction [1,2-Dimethylhydrazine results in increased expression of S100A16 mRNA] (PMID 22206623)
- Folic Acid inhibits the reaction [1,2-Dimethylhydrazine results in decreased expression of S1PR3 mRNA] (PMID 22206623)
- [1,2-Dimethylhydrazine co-treated with Folic Acid] results in decreased expression of SAC3D1 mRNA (PMID 22206623)
- [1,2-Dimethylhydrazine co-treated with Folic Acid] results in decreased expression of SACM1L mRNA (PMID 22206623)
- [1,2-Dimethylhydrazine co-treated with Folic Acid] results in decreased expression of SAMD10 mRNA (PMID 22206623)
- [1,2-Dimethylhydrazine co-treated with Folic Acid] results in decreased expression of SAMM50 mRNA (PMID 22206623)
- [1,2-Dimethylhydrazine co-treated with Folic Acid] results in decreased expression of SAP18 mRNA (PMID 22206623)
- [1,2-Dimethylhydrazine co-treated with Folic Acid] results in decreased expression of SAP30BP mRNA (PMID 22206623)
- [1,2-Dimethylhydrazine co-treated with Folic Acid] results in decreased expression of SAP30L mRNA (PMID 22206623)
- [1,2-Dimethylhydrazine co-treated with Folic Acid] results in decreased expression of SAR1A mRNA (PMID 22206623)
- [1,2-Dimethylhydrazine co-treated with Folic Acid] results in decreased expression of SAR1B mRNA (PMID 22206623)
- [1,2-Dimethylhydrazine co-treated with Folic Acid] results in decreased expression of SARAF mRNA (PMID 22206623)
- [1,2-Dimethylhydrazine co-treated with Folic Acid] results in decreased expression of SARS1 mRNA (PMID 22206623)
- [1,2-Dimethylhydrazine co-treated with Folic Acid] results in decreased expression of SARS2 mRNA (PMID 22206623)
- Folic Acid inhibits the reaction [1,2-Dimethylhydrazine results in increased expression of SART1 mRNA] (PMID 22206623)
- [1,2-Dimethylhydrazine co-treated with Folic Acid] results in decreased expression of SART3 mRNA (PMID 22206623)
- [1,2-Dimethylhydrazine co-treated with Folic Acid] results in increased expression of SASS6 mRNA (PMID 22206623)
- [1,2-Dimethylhydrazine co-treated with Folic Acid] results in increased expression of SATB1 mRNA (PMID 22206623)
- [1,2-Dimethylhydrazine co-treated with Folic Acid] results in increased expression of SBSN mRNA (PMID 22206623)
- [1,2-Dimethylhydrazine co-treated with Folic Acid] results in decreased expression of SC5D mRNA (PMID 22206623)
- [1,2-Dimethylhydrazine co-treated with Folic Acid] results in decreased expression of SCAF4 mRNA (PMID 22206623)
- [1,2-Dimethylhydrazine co-treated with Folic Acid] results in decreased expression of SCAF8 mRNA (PMID 22206623)
- [1,2-Dimethylhydrazine co-treated with Folic Acid] results in decreased expression of SCAMP2 mRNA (PMID 22206623)
- [1,2-Dimethylhydrazine co-treated with Folic Acid] results in increased expression of SCAND1 mRNA (PMID 22206623)
- [1,2-Dimethylhydrazine co-treated with Folic Acid] results in decreased expression of SCAP mRNA (PMID 22206623)
- [1,2-Dimethylhydrazine co-treated with Folic Acid] results in decreased expression of SCCPDH mRNA (PMID 22206623)
- [1,2-Dimethylhydrazine co-treated with Folic Acid] results in decreased expression of SCD1 mRNA (PMID 22206623)
- [1,2-Dimethylhydrazine co-treated with Folic Acid] results in decreased expression of SCD2 mRNA (PMID 22206623)
- Folic Acid inhibits the reaction [1,2-Dimethylhydrazine results in decreased expression of SCG5 mRNA] (PMID 22206623)
- [1,2-Dimethylhydrazine co-treated with Folic Acid] results in decreased expression of SCIN mRNA (PMID 22206623)
- Folic Acid inhibits the reaction [1,2-Dimethylhydrazine results in increased expression of SCLY mRNA] (PMID 22206623)
- Folic Acid inhibits the reaction [1,2-Dimethylhydrazine results in increased expression of SCMH1 mRNA] (PMID 22206623)
- Folic Acid inhibits the reaction [1,2-Dimethylhydrazine results in decreased expression of SCN4A mRNA] (PMID 22206623)
- Folic Acid inhibits the reaction [1,2-Dimethylhydrazine results in decreased expression of SCN5A mRNA] (PMID 22206623)
- [1,2-Dimethylhydrazine co-treated with Folic Acid] results in decreased expression of SCP2 mRNA (PMID 22206623)
- [1,2-Dimethylhydrazine co-treated with Folic Acid] results in decreased expression of SCPEP1 mRNA (PMID 22206623)
- [1,2-Dimethylhydrazine co-treated with Folic Acid] results in increased expression of SCRN1 mRNA (PMID 22206623)
- [1,2-Dimethylhydrazine co-treated with Folic Acid] results in decreased expression of SCT mRNA (PMID 22206623)
- [1,2-Dimethylhydrazine co-treated with Folic Acid] results in decreased expression of SCYL1 mRNA (PMID 22206623)
- Folic Acid inhibits the reaction [1,2-Dimethylhydrazine results in increased expression of SDC1 mRNA] (PMID 22206623)
- [1,2-Dimethylhydrazine co-treated with Folic Acid] results in increased expression of SDC3 mRNA (PMID 22206623)
- [1,2-Dimethylhydrazine co-treated with Folic Acid] results in decreased expression of SDCBP mRNA (PMID 22206623)
- [1,2-Dimethylhydrazine co-treated with Folic Acid] results in decreased expression of SDCBP2 mRNA (PMID 22206623)
- [1,2-Dimethylhydrazine co-treated with Folic Acid] results in decreased expression of SDF2 mRNA (PMID 22206623)
- Folic Acid inhibits the reaction [1,2-Dimethylhydrazine results in increased expression of SDF4 mRNA] (PMID 22206623)
- [1,2-Dimethylhydrazine co-treated with Folic Acid] results in decreased expression of SDHAF1 mRNA (PMID 22206623)
- [1,2-Dimethylhydrazine co-treated with Folic Acid] results in decreased expression of SDHAF4 mRNA (PMID 22206623)
- [1,2-Dimethylhydrazine co-treated with Folic Acid] results in decreased expression of SDHC mRNA (PMID 22206623)
- [1,2-Dimethylhydrazine co-treated with Folic Acid] results in decreased expression of SDHD mRNA (PMID 22206623)
- [1,2-Dimethylhydrazine co-treated with Folic Acid] results in increased expression of SDK2 mRNA (PMID 22206623)
- [1,2-Dimethylhydrazine co-treated with Folic Acid] results in decreased expression of SDR39U1 mRNA (PMID 22206623)
- [1,2-Dimethylhydrazine co-treated with Folic Acid] results in decreased expression of SDR42E1 mRNA (PMID 22206623)
- [1,2-Dimethylhydrazine co-treated with Folic Acid] results in decreased expression of SEC11A mRNA (PMID 22206623)
- Folic Acid inhibits the reaction [1,2-Dimethylhydrazine results in increased expression of SEC13 mRNA] (PMID 22206623)
- [1,2-Dimethylhydrazine co-treated with Folic Acid] results in decreased expression of SEC22B mRNA (PMID 22206623)
- [1,2-Dimethylhydrazine co-treated with Folic Acid] results in decreased expression of SEC23B mRNA (PMID 22206623)
- [1,2-Dimethylhydrazine co-treated with Folic Acid] results in decreased expression of SEC24A mRNA (PMID 22206623)
- [1,2-Dimethylhydrazine co-treated with Folic Acid] results in decreased expression of SEC24B mRNA (PMID 22206623)
- [1,2-Dimethylhydrazine co-treated with Folic Acid] results in decreased expression of SEC24D mRNA (PMID 22206623)
- [1,2-Dimethylhydrazine co-treated with Folic Acid] results in decreased expression of SEC31A mRNA (PMID 22206623)
- [1,2-Dimethylhydrazine co-treated with Folic Acid] results in decreased expression of SEC61B mRNA (PMID 22206623)
- [1,2-Dimethylhydrazine co-treated with Folic Acid] results in decreased expression of SEH1L mRNA (PMID 22206623)
- [1,2-Dimethylhydrazine co-treated with Folic Acid] results in decreased expression of SEL1L mRNA (PMID 22206623)
- [1,2-Dimethylhydrazine co-treated with Folic Acid] results in decreased expression of SELENBP1 mRNA (PMID 22206623)
- [1,2-Dimethylhydrazine co-treated with Folic Acid] results in decreased expression of SELENOF mRNA (PMID 22206623)
- [1,2-Dimethylhydrazine co-treated with Folic Acid] results in decreased expression of SELENOH mRNA (PMID 22206623)
- [1,2-Dimethylhydrazine co-treated with Folic Acid] results in decreased expression of SELENOK mRNA (PMID 22206623)
- [1,2-Dimethylhydrazine co-treated with Folic Acid] results in decreased expression of SELENON mRNA (PMID 22206623)
- [1,2-Dimethylhydrazine co-treated with Folic Acid] results in decreased expression of SELENOO mRNA (PMID 22206623)
- [1,2-Dimethylhydrazine co-treated with Folic Acid] results in decreased expression of SELENOS mRNA (PMID 22206623)
- [1,2-Dimethylhydrazine co-treated with Folic Acid] results in decreased expression of SELENOT mRNA (PMID 22206623)
- [1,2-Dimethylhydrazine co-treated with Folic Acid] results in decreased expression of SEM1 mRNA (PMID 22206623)
- [1,2-Dimethylhydrazine co-treated with Folic Acid] results in decreased expression of SEMA3C mRNA (PMID 22206623)
- [1,2-Dimethylhydrazine co-treated with Folic Acid] results in decreased expression of SEMA4A mRNA (PMID 22206623)
- [1,2-Dimethylhydrazine co-treated with Folic Acid] results in increased expression of SEMA4D mRNA (PMID 22206623)
- [1,2-Dimethylhydrazine co-treated with Folic Acid] results in decreased expression of SEMA4G mRNA (PMID 22206623)
- Folic Acid inhibits the reaction [1,2-Dimethylhydrazine results in decreased expression of SEMA5A mRNA] (PMID 22206623)
- Folic Acid inhibits the reaction [1,2-Dimethylhydrazine results in decreased expression of SEMA6A mRNA] (PMID 22206623)
- [1,2-Dimethylhydrazine co-treated with Folic Acid] results in increased expression of SENP2 mRNA (PMID 22206623)
- [1,2-Dimethylhydrazine co-treated with Folic Acid] results in decreased expression of SEPTIN2 mRNA (PMID 22206623)
- Folic Acid inhibits the reaction [1,2-Dimethylhydrazine results in increased expression of SEPTIN4 mRNA] (PMID 22206623)
- Folic Acid inhibits the reaction [1,2-Dimethylhydrazine results in increased expression of SEPTIN5 mRNA] (PMID 22206623)
- [1,2-Dimethylhydrazine co-treated with Folic Acid] results in increased expression of SEPTIN6 mRNA (PMID 22206623)
- [1,2-Dimethylhydrazine co-treated with Folic Acid] results in decreased expression of SEPTIN8 mRNA (PMID 22206623)
- [1,2-Dimethylhydrazine co-treated with Folic Acid] results in decreased expression of SERBP1 mRNA (PMID 22206623)
- [1,2-Dimethylhydrazine co-treated with Folic Acid] results in decreased expression of SERF1 mRNA (PMID 22206623)
- [1,2-Dimethylhydrazine co-treated with Folic Acid] results in decreased expression of SERF2 mRNA (PMID 22206623)
- [1,2-Dimethylhydrazine co-treated with Folic Acid] results in decreased expression of SERINC1 mRNA (PMID 22206623)
- [1,2-Dimethylhydrazine co-treated with Folic Acid] results in decreased expression of SERINC2 mRNA (PMID 22206623)
- [1,2-Dimethylhydrazine co-treated with Folic Acid] results in decreased expression of SERINC3 mRNA (PMID 22206623)
- [1,2-Dimethylhydrazine co-treated with Folic Acid] results in decreased expression of SERP1 mRNA (PMID 22206623)
- [1,2-Dimethylhydrazine co-treated with Folic Acid] results in decreased expression of SERPINB1A mRNA (PMID 22206623)
- [1,2-Dimethylhydrazine co-treated with Folic Acid] results in decreased expression of SERPINB5 mRNA (PMID 22206623)
- Folic Acid inhibits the reaction [1,2-Dimethylhydrazine results in increased expression of SERTAD1 mRNA] (PMID 22206623)
- [1,2-Dimethylhydrazine co-treated with Folic Acid] results in decreased expression of SERTAD2 mRNA (PMID 22206623)
- [1,2-Dimethylhydrazine co-treated with Folic Acid] results in decreased expression of SERTAD3 mRNA (PMID 22206623)
- [1,2-Dimethylhydrazine co-treated with Folic Acid] results in decreased expression of SESTD1 mRNA (PMID 22206623)
- Folic Acid inhibits the reaction [1,2-Dimethylhydrazine results in increased expression of SET mRNA] (PMID 22206623)
- Folic Acid inhibits the reaction [1,2-Dimethylhydrazine results in increased expression of SETD1A mRNA] (PMID 22206623)
- [1,2-Dimethylhydrazine co-treated with Folic Acid] results in decreased expression of SETD2 mRNA (PMID 22206623)
- Folic Acid inhibits the reaction [1,2-Dimethylhydrazine results in decreased expression of SETD5 mRNA] (PMID 22206623)
- [1,2-Dimethylhydrazine co-treated with Folic Acid] results in decreased expression of SETD6 mRNA (PMID 22206623)
- Folic Acid inhibits the reaction [1,2-Dimethylhydrazine results in decreased expression of SETD7 mRNA] (PMID 22206623)
- Folic Acid inhibits the reaction [1,2-Dimethylhydrazine results in decreased expression of SETX mRNA] (PMID 22206623)
- [1,2-Dimethylhydrazine co-treated with Folic Acid] results in decreased expression of SF3A1 mRNA (PMID 22206623)
- [1,2-Dimethylhydrazine co-treated with Folic Acid] results in decreased expression of SF3A3 mRNA (PMID 22206623)
- [1,2-Dimethylhydrazine co-treated with Folic Acid] results in decreased expression of SF3B1 mRNA (PMID 22206623)
- [1,2-Dimethylhydrazine co-treated with Folic Acid] results in decreased expression of SF3B2 mRNA (PMID 22206623)
- [1,2-Dimethylhydrazine co-treated with Folic Acid] results in decreased expression of SF3B4 mRNA (PMID 22206623)
- [1,2-Dimethylhydrazine co-treated with Folic Acid] results in decreased expression of SF3B6 mRNA (PMID 22206623)
- Folic Acid inhibits the reaction [1,2-Dimethylhydrazine results in increased expression of SFN mRNA] (PMID 22206623)
- [1,2-Dimethylhydrazine co-treated with Folic Acid] results in decreased expression of SFPQ mRNA (PMID 22206623)
- Folic Acid inhibits the reaction [1,2-Dimethylhydrazine results in decreased expression of SFRP1 mRNA] (PMID 22206623)
- Folic Acid inhibits the reaction [1,2-Dimethylhydrazine results in decreased expression of SFRP5 mRNA] (PMID 22206623)
- [1,2-Dimethylhydrazine co-treated with Folic Acid] results in decreased expression of SFT2D2 mRNA (PMID 22206623)
- [1,2-Dimethylhydrazine co-treated with Folic Acid] results in decreased expression of SFXN1 mRNA (PMID 22206623)
- [1,2-Dimethylhydrazine co-treated with Folic Acid] results in decreased expression of SGF29 mRNA (PMID 22206623)
- [1,2-Dimethylhydrazine co-treated with Folic Acid] results in increased expression of SGK3 mRNA (PMID 22206623)
- Folic Acid inhibits the reaction [1,2-Dimethylhydrazine results in decreased expression of SGPP1 mRNA] (PMID 22206623)
- [1,2-Dimethylhydrazine co-treated with Folic Acid] results in increased expression of SGSH mRNA (PMID 22206623)
- Folic Acid inhibits the reaction [1,2-Dimethylhydrazine results in increased expression of SGSM1 mRNA] (PMID 22206623)
- Folic Acid inhibits the reaction [1,2-Dimethylhydrazine results in increased expression of SGTA mRNA] (PMID 22206623)
- [1,2-Dimethylhydrazine co-treated with Folic Acid] results in decreased expression of SH2B1 mRNA (PMID 22206623)
- Folic Acid inhibits the reaction [1,2-Dimethylhydrazine results in decreased expression of SH2B3 mRNA] (PMID 22206623)
- [1,2-Dimethylhydrazine co-treated with Folic Acid] results in decreased expression of SH3BGRL mRNA (PMID 22206623)
- [1,2-Dimethylhydrazine co-treated with Folic Acid] results in decreased expression of SH3BGRL3 mRNA (PMID 22206623)
- [1,2-Dimethylhydrazine co-treated with Folic Acid] results in decreased expression of SH3GL1 mRNA (PMID 22206623)
- Folic Acid inhibits the reaction [1,2-Dimethylhydrazine results in decreased expression of SH3GL3 mRNA] (PMID 22206623)
